TAF1D (TATA box binding protein (TBP)-associated factor, RNA polymerase I, D, 41kDa)
Signalling relations curated in SPIKE. Organism: Homo sapiens.

Upstream: MYC activates (+) TAF1D by transcription regulation. MYC putative target genes [Zeller 2006, PMID 17093053]
Interacts with: PTN (Y2H) [PMID 16169070]; HAP1 (Y2H) [PMID 16169070]